Candidate Homo sapiens genes, from OCR of the figure and alias matching: IL33, ST2, MYD88, IRAK2, TH, VCAM1, ICAM1

Caption: IL-33 signaling pathway and downstream effector moleculesST2 - interleukin-1 receptor-like 1; IL-1RAcP - IL-1 receptor accessory protein; TIR - Toll/interleukin-1 receptor kinase; MyD88 - myeloid differentiation factor 88; IRAK - IL-1R associated kinase; TRAF - tumor necrosis factor receptor-associated factor; VCAM-1 - vascular cell adhesion molecule-1; ICAM - intercellular adhesion molecule-1
Paper: Role of interleukins in heart failure with reduced ejection fraction. Oliwia Anna Segiet, et al. Anatol J Cardiol. 2019;22(6):287-299. PMC6955051, F3
Pathway figure: Role of interleukins in heart failure with reduced ejection fraction
